MNXR109707: benzamide hydro-lyase

Reaction: benzamide (MNXM1092627) = benzonitrile (MNXM3919) + H2O (WATER)
Mass and charge balanced.
Compounds:
- benzamide (MNXM1092627; chebi:28179), C7H7NO, charge 0, SMILES NC(=O)C1=CC=CC=C1
- benzonitrile (MNXM3919; chebi:27991), C7H5N, charge 0, SMILES N#CC1=CC=CC=C1
- H2O (WATER; mnx:WATER), H2O, charge 0, SMILES [H]O[H]
EC numbers: 4.2.1.84 (nitrile hydratase)

The same reaction in each source database:
- KEGG R05596 (benzamide hydro-lyase): Benzonitrile + H2O <=> Benzamide
- ModelSEED rxn03875 (benzamide hydro-lyase; R05596): H2O + Cyanobenzene = Benzamide
